Relations of Homo sapiens (5-hydroxyindol-3-yl)acetaldehyde in Recon X, through Pathway Commons
These relations were computed from reaction records, so a cited paper may support only one of the underlying steps.

(5-hydroxyindol-3-yl)acetaldehyde is produced from (5-hydroxyindol-3-yl)acetic acid [PMID 8155713, 8605195]; 5-Hydroxytryptophol [PMID 10336614]; serotonin(1+) [PMID 2764901, 6408492, 8920635, 9653080, 11134050, 15035803].
(5-hydroxyindol-3-yl)acetaldehyde is used to produce (5-hydroxyindol-3-yl)acetic acid [PMID 8155713, 8605195, 8778744, 11306106, 17010132]; 5-Hydroxytryptophol [PMID 10336614]; hydrogen peroxide [PMID 11306106].